A compound

## Properties
Formula: C30H29N3O16
Exact mass: 687.1548
Mol weight: 687.5618

## Reactions
Enterochelin + H2O <=> this compound (R12473, EC 3.1.1.107)

Name of this compound: N-(2,3-Dihydroxybenzoyl)-L-serine trimer
KEGG compound C22185
Also called: O-3-{O-3-[N-(2,3-Dihydroxybenzoyl)-L-seryl]-N-(2,3-dihydroxybenzoyl)-L-seryl}-N-(2,3-dihydroxybenzoyl)-L-serine

## Cross-references
PubChem: 405226376
ChEBI: 182161
